Organism: Mycobacterium tuberculosis
Source: iPTMnet
Note: the organism is that of the substrates

Substrates (phosphorylation sites) (1):
- Rv3220c (two component sensor kinase): H303 (UniProt); PMID 33772870

Enzyme: pdtaS
